Reaction: UDP-N-acetyl-D-glucosamine + Undecaprenyl-diphospho-N-acetylmuramoyl-L-alanyl-D-glutamyl-meso-2,6-diaminopimeloyl-D-alanyl-D-alanine <-> UDP + Undecaprenyl-diphospho-N-acetylmuramoyl-(N-acetylglucosamine)-L-alanyl-D-glutamyl-meso-2,6-diaminopimeloyl-D-alanyl-D-alanine (SABIO-RK)